# THO complex subunit 7
KEGG ortholog K13176
Symbol: THOC7

[Pathways]
- Nucleocytoplasmic transport (map03013)
- Spliceosome (map03040)

[Functional classification]
- KEGG Orthology (KO) > Brite Hierarchies > Protein families: genetic information processing > Messenger RNA biogenesis
- KEGG Orthology (KO) > Brite Hierarchies > Protein families: genetic information processing > Spliceosome
- Messenger RNA biogenesis > Eukaryotic type > mRNA surveillance and transport factors > Transport factors > TREX complex
- Spliceosome > Other splicing related proteins > Spliceosome associated proteins (SAPs) > TREX complex

[Genes in model organisms]
- Homo sapiens (human): THOC7
- Mus musculus (house mouse): Thoc7
- Drosophila melanogaster (fruit fly): 3L:complement(211636..>212687) thoc7
- Caenorhabditis elegans (nematode): thoc-7
- Arabidopsis thaliana (thale cress): THO7
- Rattus norvegicus (rat): Thoc7
- Danio rerio (zebrafish): thoc7
- Oryza sativa japonica (Japanese rice): 4339657, 4344717

[Cross-references]
- TC: 3.A.22.1

[References]
- Masuda S et al. Recruitment of the human TREX complex to mRNA during splicing. Genes Dev 19:1512-7 (2005) doi:10.1101/gad.1302205
